Eif6 (MGI:MGI:1196288)
Organism: Mus musculus
Type: Gene Ontology causal activity model

Other statements:
- Eif6 (located in intermediate filament) [direct assay: PMID 9374518]
- Eif6 (located in lamin filament) [direct assay: PMID 9374518]